# PSENEN
Type: protein
Organism: Homo sapiens
Identifier: Q9NZ42
Protein name: Gamma-secretase subunit PEN-2

Targets:
PSENEN is a component of gamma-secretase (complex). PMID 25610395
PSENEN up-regulates PSEN1 by cleavage. PMID 12522139
PSENEN up-regulates RYK by cleavage. PMID 19000841